Relations of Homo sapiens CSNK1E in PhosphoSitePlus, through Pathway Commons

CSNK1E changes the state of APC [PMID 9312064, 9482734, 10023673, 10488109, 11487578, 12000790 and 4 more]; DVL2 [PMID 10517632, 10535959, 10656974, 11425858, 11818547, 12556519 and 8 more]; DVL3 [PMID 10517632, 10535959, 10656974, 11425858, 11818547, 12556519 and 6 more]; PER2 [PMID 10790862, 11165242, 11232563, 14712925, 14750904, 15800623 and 6 more]; PRKD2 [PMID 17962809].
CSNK1E controls phosphorylation of APC [PMID 11487578, 15327768, 22617229, 24722208]; CDH1 [PMID 17353278, 22770219, 35115926]; CTNNB1 [PMID 9065402, 9312064, 9482734, 10023673, 10488109, 11955436 and 48 more]; CTNND1 [PMID 15684660, 17081983, 17494752, 18212344, 18220336, 18578522 and 45 more]; DVL2 [PMID 10517632, 10656974, 17244647, 19276368, 22609948, 29426949 and 2 more]; DVL3 [PMID 10517632, 10656974, 17244647, 23749302, 24993822, 27486244]; EIF4EBP1 [PMID 18220336, 18669648, 19276368, 19362540, 19413330, 19690332 and 12 more]; FUS [PMID 35753345]; FZD6 [PMID 30309985]; LRP6 [PMID 14731402, 16341017, 16513652, 16890161, 18772438, 20303298 and 28 more]; NCOA3 [PMID 18922467, 21577200]; NR3C2 [PMID 34847273]; PER2 [PMID 11232563, 17218255, 21324900, 24857656, 30425162]; PRKD2 [PMID 17962809]; RAD17 [PMID 31353086]; SNAI1 [PMID 15448698, 15647282, 19004823, 19923321, 20305697, 23644467 and 2 more]; SNCA [PMID 32461689, 37252975]; TARDBP [PMID 18546284, 18656473, 19111550, 19125255, 19164285, 19235466 and 46 more]; TRAF3 [PMID 26928339, 27251275, 32779804]; TRPM4 [PMID 25231975]; YAP1 [PMID 22424773, 22617229, 24719451, 24782546, 27251275, 36828627].
CSNK1E has its phosphorylation controlled by PRKAA1 [PMID 17192257, 17525164, 18220336, 18691976, 19369195, 19413330 and 12 more].